Integrated model of pain-induced immune-endocrine interactions leading to cardiometabolic dysfunction
Role of Inflammatory Cytokines and Endocrine Dysregulation in Pain-Related Cardiovascular and Metabolic Dysfunction: A Narrative Review. Alexander Muacevic, et al. Cureus. 2026 Feb 5;18(2). PMC12967156, F1

Integrated schematic illustrating immune-endocrine interactions underlying chronic pain and cardiometabolic dysfunction. Solid arrows indicate pathways supported by relatively consistent human observational and/or experimental evidence, whereas dashed arrows denote hypothesised or emerging links for which evidence is currently limited or predominantly indirect. Pathways primarily supported by preclinical (animal or in vitro) studies are annotated accordingly, while links informed mainly by human observational data are indicated where applicable. The figure emphasises bidirectional interactions between inflammatory cytokines, neuroendocrine stress pathways, autonomic regulation, and metabolic dysfunction that may collectively contribute to increased cardiovascular risk in chronic pain populations.IL-1β: interleukin-1 beta; IL-6: interleukin-6; TNF-α: tumour necrosis factor-alpha; CRH: corticotropin-releasing hormone; ACTH: adrenocorticotropic hormone; HPA: hypothalamic-pituitary-adrenal axisThe figure was created by the authors

Candidate Homo sapiens genes, from OCR of the figure and alias matching: TNF, IL6, IL1A, IL1B, HPSE, CRH, POMC
